18 reactions in ModelSEED biochemistry, ordered through shared intermediates.

1. rxn00693 | 5-Methyltetrahydrofolate:L-homocysteine S-methyltransferase | Homocysteine + 5-Methyltetrahydrofolate => L-Methionine + Tetrahydrofolate | EC 2.1.1.13
2. rxn00686 | 5,6,7,8-tetrahydrofolate:NADP+ oxidoreductase | NADP + Tetrahydrofolate <=> NADPH + H+ + Dihydrofolate | EC 1.5.1.3; dG'0 4.5 +/- 1.5 kcal/mol (openTECR)
3. rxn01653 | 5-Formyltetrahydrofolate cyclo-ligase (ADP-forming) | ATP + 5-Formyltetrahydrofolate => ADP + Phosphate + 5-10-Methenyltetrahydrofolate | EC 6.3.3.2
4. rxn01211 | 5,10-Methenyltetrahydrofolate 5-hydrolase (decyclizing) | H2O + 5-10-Methenyltetrahydrofolate <=> H+ + 10-Formyltetrahydrofolate | EC 3.5.4.9; dG'0 -0.4 +/- 1.3 kcal/mol (openTECR)
5. rxn04954 | 5-methyltetrahydrofolate:NAD+ oxidoreductase | NAD + 5-Methyltetrahydrofolate <=> NADH + H+ + 5-10-Methylenetetrahydrofolate | EC 1.5.1.20
6. rxn00692 | 5,10-Methylenetetrahydrofolate:glycine hydroxymethyltransferase | H2O + Glycine + 5-10-Methylenetetrahydrofolate <=> L-Serine + Tetrahydrofolate | EC 2.1.2.1; dG'0 1.5 +/- 0.2 kcal/mol (openTECR)
7. rxn00908 | glycine synthase | NAD + Glycine + Tetrahydrofolate <=> NADH + CO2 + NH3 + 5-10-Methylenetetrahydrofolate | EC 1.4.4.2, 1.8.1.4, 2.1.2.10
8. rxn00907 | 5,10-methylenetetrahydrofolate:NADP+ oxidoreductase | NADP + 5-10-Methylenetetrahydrofolate <=> NADPH + 5-10-Methenyltetrahydrofolate | EC 1.5.1.5; dG'0 1.2 +/- 0.0 kcal/mol (openTECR)
9. rxn40763 | unnamed reaction | ATP + N5-Formyl-THF-Glu-N <=> ADP + Phosphate + 5-10-METHENYL-THF-GLU-N | EC 6.3.3.2
10. rxn46254 | unnamed reaction | H2O + 5-10-METHENYL-THF-GLU-N <=> H+ + FORMYL-THF-GLU-N | EC 3.5.4.9
11. rxn45139 | unnamed reaction | Homocysteine + 5-METHYL-THF-GLU-N <=> L-Methionine + THF-GLU-N | EC 2.1.1.13
12. rxn41508 | unnamed reaction | NADP + THF-GLU-N <=> NADPH + H+ + DIHYDROFOLATE-GLU-N | EC 1.5.1.3
13. rxn47086 | unnamed reaction | NAD + 5-METHYL-THF-GLU-N <=> NADH + H+ + METHYLENE-THF-GLU-N | EC 1.5.1.20
14. rxn47426 | unnamed reaction | dUMP + METHYLENE-THF-GLU-N <=> dTMP + DIHYDROFOLATE-GLU-N | EC 2.1.1.45
15. rxn01520 | 5,10-Methylenetetrahydrofolate:dUMP C-methyltransferase | 5-10-Methylenetetrahydrofolate + dUMP => dTMP + Dihydrofolate | EC 2.1.1.45
16. rxn43154 | unnamed reaction | NAD + Glycine + THF-GLU-N <=> NADH + CO2 + NH3
17. rxn47599 | unnamed reaction | NADP + METHYLENE-THF-GLU-N <=> NADPH + 5-10-METHENYL-THF-GLU-N | EC 1.5.1.5
18. rxn48466 | unnamed reaction | L-Serine + THF-GLU-N <=> H2O + Glycine | EC 2.1.2.1

Name of this MetaCyc pathway: N10-formyl-tetrahydrofolate biosynthesis
Classes: Folate Transformations; Folate Biosynthesis; Vitamin Biosynthesis; Cofactor, Prosthetic Group, Electron Carrier, and Vitamin Biosynthesis
Contained in: folate transformations II
Contains: glycine biosynthesis I